Organism: Escherichia coli K-12 MG1655
EC: 3.1.4.53
Location: Cytoplasmic
General function: Involved in hydrolase activity
Specific function: Affects the expression of the lacZ gene

Reactions
Cyclic AMP + Water => Adenosine monophosphate (PMID 22102590)

Metabolites
Adenosine monophosphate; Cyclic AMP; Water

Gene Ontology
Function: catalytic activity; hydrolase activity

References
PMID 9278503, PMID 16738553, PMID 8810311

Protein: Protein icc (icc, b3032, UniProt P0AEW4)